Text mining of the figure suggests these Homo sapiens genes: MTOR, CDH1, BCL2, CDK4

Caption: RLIP76 depletion leads to predominant inhibition of PI3K/Akt pathway as revealed by the inhibition of PI3K as well as decrease in the levels and phosphorylation of Akt. The associated downstream proteins that regulate differentiation, proliferation and apoptosis like E-cadherin, Bim, Bcl2 and CDK4 are also differentially regulated due to RLIP76 targeted interventions. The collective impact of RLIP76 depletion on the regulation of cellular signaling pathways as well as detoxification of glutathione-conjugates (GS-Es) of lipid peroxidation and chemotherapy drugs represents precious opportunities for the development of novel and effective therapeutic interventions for pancreatic cancers. Green arrow: Up regulation following RLIP76 depletion; Red arrow: down regulation following RLIP76 depletion; Blue arrow: Normal signal transduction.
Paper: RLIP76 Regulates PI3K/Akt Signaling and Chemo-Radiotherapy Resistance in Pancreatic Cancer. Kathryn Leake, et al. PLoS One. 2012;7(4):e34582. PMC3317991, Figure 6
Pathway figure: RLIP76 Regulates PI3K/Akt Signaling and Chemo-Radiotherapy Resistance in Pancreatic Cancer
